Target: hsa-miR-300
Organism: Homo sapiens
Identifier: MIMAT0004903

Regulation collected from pathway and interaction resources:
1. TP53 (Cellular tumor antigen p53) induces transcription of hsa-miR-300 [TransmiR; PMID 26320179]